SynGO synapse annotation of Crmp1
Organism: Mus musculus
Type: Gene Ontology causal activity model
Rationale: "Immunostaining with anti-CRMP1 and anti-MAP2 antibodies revealed that CRMP1 was distributed in the cell body and dendritic processes (Fig. 2A). CRMP1 was detected at both neuronal shafts and actin-rich protrusions on dendritic processes (Fig. 2B). Double staining with anti-CRMP1 and anti-synapsin I or anti-PSD-95 antibodies showed that CRMP1 was colocalized with both synapsin I and PSD-95 at dendritic protrusions (Fig. 2C,D). To further examine the expression of CRMP1 and its synaptic localization, we prepared synaptosomal and PSD fractions from P15 mouse cortex using sucrose gradient fractionation and Triton/sarcosyl extraction. Immunoblot analysis of anti-synaptophysin and anti-PSD-95 antibodies validated the identification of our preparations of synaptosomal and PSD fractions (Fig. 2E). CRMP1 and synapsin I proteins were similarly enriched in the P2 and synaptosomal fractions. In the PSD fractions, a similar enrichment in PSD-IIT fractions was observed with both CRMP1 and PSD-95 proteins (Fig. 2E).". Experimental description: M&M: "Monoclonal antibodies against CRMP1 (2C6G and 2E7G) were raised by injection of a full-length CRMP1 protein into an Armenian hamster. The epitope has not been identified, but we confirmed that these antibodies recognize both CRMP1A and CRMP1B. No signal was detected in crmp1-/- brain lysate (data not shown)." "PSD fractionation. The PSD fractions of C57BL/6N mouse P15 cortex were prepared as described previously" "Primary culture. Cortical neurons derived from E16.5 brains of ICR mice (Charles River Laboratories) or E18.5 brains of crmp1+/- or crmp1-/- mice were plated ..."

Annotated activities:
1. activity of Crmp1 [cell fractionation, cell-based assay, confocal microscopy, immunodetection assay, qualitative western immunoblotting: PMID 18003833]
   occurs in: postsynapse (part of cerebral cortex) [PMID 18003833]

Gene products: Crmp1